# Ectodermal dysplasia, Clouston type
KEGG disease H00648
Also called: Clouston syndrome
Category: Congenital malformation

Ectodermal dysplasia, Clouston type, also known as Clouston syndrome, is an autosomal dominant disorder characterized by partial or total alopecia, nail dystrophy, hyperkeratosis of the palms and soles, and hyperpigmentation over the joints. Teeth are normal. Mutated connexin in the disease impairs formation of gap junction channels.

Genes
  GJB6 (gap junction protein beta 6)

Parent group
  Ectodermal dysplasia

Classification
  Human diseases in ICD-11 classification > 20 Developmental anomalies > Multiple developmental anomalies or syndromes > LD27  Syndromes with skin or mucosal anomalies as a major feature

Cross-references
  ICD-11: LD27.03
  MeSH: D004476
  OMIM: 129500

References
  Priolo M. Ectodermal dysplasias: an overview and update of clinical and molecular-functional mechanisms. Am J Med Genet A 149A:2003-13 (2009) doi:10.1002/ajmg.a.32804
  Priolo M and Lagana C. Ectodermal dysplasias: a new clinical-genetic classification. J Med Genet 38:579-85 (2001) doi:10.1136/jmg.38.9.579
  Hassed SJ et al. Clouston syndrome: an ectodermal dysplasia without significant dental findings. PMID:8741874
  Der Kaloustian VM. Hidrotic Ectodermal Dysplasia 2 GeneReviews (1993)
  Lamartine J et al. Mutations in GJB6 cause hidrotic ectodermal dysplasia. Nat Genet 26:142-4 (2000) PMID:11017065 [GJB6]
